Pantothenate kinase 2, mitochondrial (gene PANK2, UniProt Q9BZ23, HMDBP01025, locus 20p13); also called Pantothenic acid kinase 2, hPanK2

Organism: Homo sapiens
EC: 2.7.1.33
Location: Cytoplasm; Mitochondrion
General function: Involved in pantothenate kinase activity
Specific function: May be the master regulator of the CoA biosynthesis (By similarity).
Domains: Fumble (PF03630)

Reactions:
reaction R03018 (experimental data)
reaction R02971 (experimental data)
reaction R04391 (experimental data)

Pathways:
coenzyme A biosynthesis; Pantothenate and CoA biosynthesis (map00770)

Associated metabolites:
Fe2+; Pantothenic acid; Adenosine triphosphate; D-4'-Phosphopantothenate; 4'-Phosphopantothenoylcysteine; ADP; Pantetheine 4'-phosphate; Pantetheine; D-Pantothenoyl-L-cysteine

Gene Ontology:
Biological process: coenzyme A biosynthetic process; pantothenate metabolic process; cell death; coenzyme biosynthetic process
Cellular component: mitochondrial intermembrane space
Function: adenyl nucleotide binding; catalytic activity; binding; transferase activity; transferase activity, transferring phosphorus-containing groups; kinase activity; pantothenate kinase activity; nucleoside binding; atp binding; adenyl ribonucleotide binding; purine nucleoside binding
Molecular function: pantothenate kinase activity; ATP binding
Process: coenzyme a biosynthetic process; coenzyme biosynthetic process; coenzyme metabolic process; cofactor metabolic process; cellular metabolic process; metabolic process

References:
PMID 14702039, PMID 18669648, PMID 19690332, PMID 18691976, PMID 19413330, PMID 11780052, PMID 17974005, PMID 18220336, PMID 11479594, PMID 12554685, PMID 12058097, PMID 12510040, PMID 15834858